Organism: Homo sapiens
Assembly: Heterodimer

Components:
ATP8B2 (Phospholipid-transporting ATPase ID, UniProt P98198), 1 copy
CDC50A (Cell cycle control protein 50A, UniProt Q9NV96), 1 copy

EC: 7.6.2.1
Rhea reactions: RHEA:38567
Evidence: physical interaction evidence used in manual assertion (ECO:0000353); intact:EBI-9527233
References: PMID 27458383, PMID 20961850, PMID 30509129, PMID 26567335, PMID 25315773

Complex: ATP8B2-CDC50A P4-ATPase complex
Complex Portal accession: CPX-6302
Also called: ATP8B2-CDC50A flippase complex; Class 1b flippase complex

A membrane pump which actively translocates, or flips, phospholipids across cell membranes from the exoplasmic to the cytoplasmic leaflet of the lipid bilayer. This generates and maintains membrane lipid asymmetry, a property essential for a wide variety of cellular processes such as vesicle budding and intracellular vesicle trafficking. Transport is accomplished by cyclic changes between two main enzyme conformations, during which the ATP8B2 ATPase is phosphorylated by ATP at a conserved aspartate residue (Asp-411) and subsequently dephosphorylated. CDC50 proteins are required for transport of P4‐ATPases from the endoplasmic reticulum to their final destinations and may also affect the catalytic cycle of the complex. Preferentially translocates phosphatidylcholine in the plasma membrane.

Properties: ATP-dependent phosphorylation induces a large rotational movement of the actuator domain of the ATPase around the phosphorylation site in the phosphorylation domain. This is accompanied by lateral shifts of the first and second transmembrane helices, thereby allowing phospholipid binding. The phospholipid head group passes through the hydrophilic cleft, while the acyl chain is exposed toward the lipid environment.

Gene Ontology: plasma membrane (GO:0005886); ATP binding (GO:0005524); ATPase activity (GO:0016887); phospholipid-translocating ATPase complex (GO:1990531); phosphatidylcholine flippase activity (GO:0140345)